Nucleoside-Monophosphates (cpd27686) in ModelSEED biochemistry

formula C5H7O6PR2, charge -2; SMILES *[C@@H]1[C@H](O)[C@@H](COP(=O)([O-])[O-])O[C@H]1*

Synonyms: a nucleoside 5'-monophosphate; a nucleoside monophosphate

MetaCyc Nucleoside-Monophosphates

Formed in:
- H2O <=> Nucleoside-Monophosphates (rxn17791, EC 3.1.11.3, 3.1.4.1)
- (nothing) <=> Nucleoside-Monophosphates (rxn17792, EC 3.1.11.2, 3.1.11.3)
- RNASE-II-DEGRADATION-SUBSTRATE-MRNA <=> Nucleoside-Monophosphates (rxn17795, EC 3.1.13.1)
- H2O + Oligonucleotides <=> Nucleoside-Monophosphates (rxn17797, EC 3.1.13.3)
- tRNA-precursors <=> Nucleoside-Monophosphates + tRNA-Holder (rxn17799, EC 3.1.13.5)
- H2O + Polynucleotide-Holder <=> Nucleoside-Monophosphates (rxn17801, EC 3.1.15.1)
- H2O + 2-O-Methyl-RNAs <=> Nucleoside-Monophosphates (rxn17830, EC 3.1.26.2)
- H2O + RNA-DNA-hybrids <=> DNA-Holder + Nucleoside-Monophosphates (rxn17833, EC 3.1.26.4)
- H2O + Cyclic-3-5-Ribonucleoside-Monophosphates <=> H+ + Nucleoside-Monophosphates (rxn17864, EC 3.1.4.17)
- H2O + Nucleoside-Triphosphates <=> PPi + 2 H+ + Nucleoside-Monophosphates (rxn18183, EC 3.6.1.19)
- H2O + P-Nitrophenyl-5-Nucleotides <=> H+ + PNP + Nucleoside-Monophosphates (rxn18185, EC 3.6.1.24)
- H2O + Nucleoside-Diphosphates <=> Phosphate + 2 H+ + Nucleoside-Monophosphates (rxn20462, EC 3.6.1.6)
- H2O + Dinucleotide-Nucleic-Acid <=> 2 H+ + 2 Nucleoside-Monophosphates (rxn20467, EC 3.6.1.9)
- RNA-Holder <=> Nucleoside-Monophosphates (rxn26075, EC 3.1.13.-)
- DNA-N <=> Nucleoside-Monophosphates (rxn26086, EC 3.1.11.-)
- CPD0-2351 <=> CPD0-2352 + Nucleoside-Monophosphates (rxn26401, EC 3.1.13.1)
- CPD0-2353 <=> Nucleoside-Monophosphates + tRNAs (rxn26407, EC 3.1.13.5)
- MUTATED-TRNA <=> Nucleoside-Monophosphates (rxn26422, EC 3.1.13.1)
- H2O + CPD0-2351 <=> CPD0-2352 + Nucleoside-Monophosphates (rxn40757, EC 3.1.13.1)
- H2O + RNASE-II-DEGRADATION-SUBSTRATE-MRNA <=> Nucleoside-Monophosphates (rxn41080)
- H2O + MUTATED-TRNA <=> Nucleoside-Monophosphates (rxn41576)
- H2O + RNA-Holder <=> Nucleoside-Monophosphates (rxn45059, EC 3.1.13.-)
- H2O + tRNA-precursors <=> All-tRNAs + Nucleoside-Monophosphates (rxn46262)
- H2O + Nucleoside-3-5-bisphosphate <=> Phosphate + Nucleoside-Monophosphates (rxn46371, EC 3.1.3.97)
- 2 H2O + Nucleoside-Triphosphates <=> 2 Phosphate + 3 H+ + Nucleoside-Monophosphates (rxn46388)
- H2O + DNA-N <=> Nucleoside-Monophosphates (rxn46391, EC 3.1.11.-)
- H2O + Cyclic-3-5-Nucleoside-Monophosphates <=> H+ + Nucleoside-Monophosphates (rxn47479, EC 3.1.4.17)
- 2 H2O + RNASE-R-DEGRADATION-SUBSTRATE-RNA <=> 5'-Phosphodinucleotide + 2 Nucleoside-Monophosphates (rxn48036)
- H2O + RNASE-R-DEGRADATION-SUBSTRATE-RNA <=> 5'-Phosphodinucleotide + Nucleoside-Monophosphates (rxn59812)
- H2O + Double-Stranded-DNAs <=> Double-Stranded-DNAs + Nucleoside-Monophosphates (rxn60844)
- H2O + Oligonucleotides <=> Nucleoside-Monophosphates + Oligonucleotides (rxn60845)
Consumed in:
- ATP + H+ + Nucleoside-Monophosphates <=> ADP + Nucleoside-Diphosphates (rxn20463, EC 2.7.4.4)
- ATP + Nucleoside-Monophosphates <=> AMP + 5'-Phosphonucleoside 3'-diphosphate (rxn20468, EC 2.7.6.4)
- H2O + Nucleoside-Monophosphates <=> Phosphate + Nucleosides (rxn44457)
- Deoxy-Ribonucleosides + Nucleoside-Monophosphates <=> Deoxy-Ribonucleoside-Monophosphates + Nucleosides (rxn45178)